Layered EGFR signaling pathway
Busting the Breast Cancer with AstraZeneca's Gefitinib. S. Chemmalar, et al. Adv Pharmacol Pharm Sci. 2023;2023(NA). PMC10713255, F2

The layered EGFR signaling pathway. (a) Ligands and receptors comprise the input layer. The respective ligands and their receptors have already been shown in Figure 1. The numbers 1, 2, and 4 represent the EGFR1, EGFR2, and EGFR4, respectively. (b) Signal processing layer comprises the interactive adaptor/enzyme layer. Two receptor dimers: EGFR1-EGFR1 homodimer and HER2-EGFR4 heterodimer are shown. Shc2, SHC adaptor protein; Grb2, growth factor receptor-bound protein 2; SOS, son of sevenless; Ras, rat sarcoma protein; Raf, rapidly accelerated fibrosarcoma; MEK1/2, mitogen-activated protein kinase; ERK, extracellular signal-regulated kinase; Src, proto-oncogene c-sarcoma; JAK, Janus kinase/signal transducers; STAT, signal transducer and activator of transcription protein family; PLCγ, phospholipase C; PIP2, phosphatidylinositol 4,5-bisphosphate; DAG, diacylglycerol; PKC, protein kinase C; IP3, inositol 1,4,5-triphosphate; Ca2+, calcium cations; CAMK, calcium calmodulin-dependent protein kinase; p85, regulatory subunit of phosphoinositide 3-kinase; PI3K, phosphoinositide 3-kinases; PIP2, phosphatidylinositol 4,5-bisphosphate; Akt, serine/threonine kinases; PTEN, phosphatase and tensin homolog; SHP, src homology 2 domain-containing protein tyrosine phosphatase; Mtor, mammalian target of rapamycin; BAD, Bcl2 associated agonist of cell death; 4E-BP1, initiation factor 4E binding protein 1; p70S6K, p70 ribosomal S6 kinase. Only some of the pathways and transcription factors are represented in this layer. (c) Output layer is the end of the pathway which results in migration, growth, adhesion, or differentiation of the cell. Signaling pathways shown in the figure from left to right are Ras-Raf-MEK-ERK pathway, JAK-STAT pathway, PLCγ- PKC-CAMK cascade, and PIL3-AKT-mTOR cascade. Adapted and modified from [24, 31]

Possible Homo sapiens genes, matched automatically to the figure's text: ZHX2, ARAF, BRAF, RAF1, MAP2K7, MAP2K1, MAP2K2, EPHB2, MAPK1, MAPK3, SGPL1, SOAT1, STAT1, STAT2, STAT3, STAT4, STAT6, STAT5A, STAT5B, JUN, JUNB, JUND, EPHB1, KCNH8, CASP1, CASP2, CASP4, CASP5, CASP6, CASP8, CASP9, CASP10, CASP12, CASP14, CASP3, CASP7, NR0B2, EIF4EBP1
